Organism: Bacillus subtilis subsp. subtilis str. 168
Source: RegPrecise 3
Regulator type: Transcription factor
Regulation mode: repressor
Size: 4 genes in 2 operons
Method: comparative genomics reconstruction; positions are relative to the first gene's start codon

Regulated operons:
- hmp. Sites: TAAAGATTCATTTTAGATATATCTTTT at -93 (score 6.5); TAAAGATATATTTTAAATACATCTTTT at -46 (score 7.5). Genes: hmp (BSU13040): Flavohemoprotein.
- nasD-nasE-nasF. Site: ATAACATGTATCTTAAATATTCCTTTT at -74 (score 6.4). Genes: nasD (BSU03300): Nitrite reductase [NAD(P)H] large subunit (EC 1.7.1.4); nasE (BSU03290): Nitrite reductase [NAD(P)H] small subunit (EC 1.7.1.4); nasF (BSU03280): Uroporphyrinogen-III methyltransferase (EC 2.1.1.107) / Uroporphyrinogen-III synthase (EC 4.2.1.75).

Regulon: NsrR regulon
Biological process: Nitrosative stress response
Effector: Nitric oxide
Regulator family: Rrf2
Regulator locus tag: BSU09380
Regulog: NsrR - Bacillales
